Maintenance of synapse structure enabled by myo7aa Drer
Organism: Danio rerio
Type: Gene Ontology causal activity model
Gene products: myo7aa

Activities:
1. activity of myo7aa [mutant phenotype: PMID 37071854]
   is causally upstream of or within maintenance of synapse structure [mutant phenotype: PMID 37071854]